Organism: Escherichia coli K-12 MG1655
Source: RegulonDB 14.5
Location: 3785260-3789060, forward strand
Promoter sequences: the transcription start is the capital letter

Genes in order:
1. gpmM (b3612): 2,3-bisphosphoglycerate-independent phosphoglycerate mutase
2. envC (b3613): murein hydrolase activator EnvC
3. yibQ (b3614): divergent polysaccharide deacetylase domain-containing protein YibQ

Transcription units:
- gpmM, envC, yibQ, from promoter gpmMp1, start -25 from gpmM, sequence atattttgatcttcagaggctattttatcgattcagctgtagtaaaattacgcaaattttGactcttgagtatgaggttgt; repressed by Cra. Weak evidence, PMID 32385082.
- gpmM, envC, yibQ, from promoter gpmMp2 (sigma38), start -73 from gpmM, sequence gacgaaaaaaaagcgtaaatctggcatcggcttgccgcgagcggtcgtatattttgatctTcagaggctattttatcgatt. Weak evidence, PMID 32385082.

Operon: gpmM-envC-yibQ
